Cifelli et al, 2008 (BioModels MODEL2403080002)

Organism: Homo sapiens
Publication: doi:10.1093/jn/138.5.971
Annotated as: GO:0006776

"Kinetic Analysis Shows that Vitamin A Disposal Rate in Humans is Positively Correlated with Vitamin A Stores" by Chris Cifelli and friends (2008)
The original model was coded in WinSAAM. There the delay compartments were modelled as a series of connected pseudo-compartments. We use the same approach here.
The model includes a helper parameter EXPERIMENT. Setting EXPERIMENT=1 simulates China, EXPERIMENT=2 simulates USA.
Note that this model reimplementation does NOT predict the steady states presented in Table 3.


Species
- M_1 [gut]: symbol M_1; initial 0; CHEBI:50211
- M_2 [gut]: symbol M_2; initial 0; CHEBI:50211
- M_4 [liver]: symbol M_4; initial 0; CHEBI:50211
- M_5 [serum]: symbol M_5; initial 0; CHEBI:50211
- M_6 [extravascular]: symbol M_6; initial 0; CHEBI:50211
- M_1^* [gut tracer]: symbol M_1_0; initial 1; CHEBI:50211
- M_2^* [gut tracer]: symbol M_2_0; initial 0; CHEBI:50211
- M_4^* [liver tracer]: symbol M_4_0; initial 0; CHEBI:50211
- M_5^* [serum tracer]: symbol M_5_0; initial 0; CHEBI:50211
- M_6^* [extravascular tracer]: symbol M_6_0; initial 0; CHEBI:50211
- M_3,1 [delay]: symbol M_3_1; initial 0; CHEBI:50211
- M_3,2 [delay]: symbol M_3_2; initial 0; CHEBI:50211
- M_3,3 [delay]: symbol M_3_3; initial 0; CHEBI:50211
- M_3,4 [delay]: symbol M_3_4; initial 0; CHEBI:50211
- M_3,5 [delay]: symbol M_3_5; initial 0; CHEBI:50211
- M_3,6 [delay]: symbol M_3_6; initial 0; CHEBI:50211
- M_3,7 [delay]: symbol M_3_7; initial 0; CHEBI:50211
- M_3,8 [delay]: symbol M_3_8; initial 0; CHEBI:50211
- M_3,1^* [delay tracer]: symbol M_3_1_0; initial 0; CHEBI:50211
- M_3,2^* [delay tracer]: symbol M_3_2_0; initial 0; CHEBI:50211
- M_3,3^* [delay tracer]: symbol M_3_3_0; initial 0; CHEBI:50211
- M_3,4^* [delay tracer]: symbol M_3_4_0; initial 0; CHEBI:50211
- M_3,5^* [delay tracer]: symbol M_3_5_0; initial 0; CHEBI:50211
- M_3,6^* [delay tracer]: symbol M_3_6_0; initial 0; CHEBI:50211
- M_3,7^* [delay tracer]: symbol M_3_7_0; initial 0; CHEBI:50211
- M_3,8^* [delay tracer]: symbol M_3_8_0; initial 0; CHEBI:50211

Reactions
1. u_1: (nothing) => M_1 [gut]
   rate = U_1
2. l_2_1: M_1 [gut] => M_2 [gut]
   rate = L_2_1 * M_1
3. l_3_2: M_2 [gut] => M_3,1 [delay]
   rate = L_3_2 * M_2
4. w_2: M_2 [gut] => (nothing)
   rate = W_2 * M_2
5. l_4_3: M_3,8 [delay] => M_4 [liver]
   rate = L_4_3 * M_3_8
6. l_5_2: M_2 [gut] => M_5 [serum]
   rate = L_5_2 * M_2
7. l_5_4: M_4 [liver] => M_5 [serum]
   rate = L_5_4 * M_4
8. l_6_5: M_5 [serum] => M_6 [extravascular]
   rate = L_6_5 * M_5
9. l_5_6: M_6 [extravascular] => M_5 [serum]
   rate = L_5_6 * M_6
10. w_6: M_6 [extravascular] => (nothing)
   rate = W_6 * M_6
11. l_2_1_0: M_1^* [gut tracer] => M_2^* [gut tracer]
   rate = L_2_1 * M_1_0
12. l_3_2_0: M_2^* [gut tracer] => M_3,1^* [delay tracer]
   rate = L_3_2 * M_2_0
13. w_2_0: M_2^* [gut tracer] => (nothing)
   rate = W_2 * M_2_0
14. l_4_3_0: M_3,8^* [delay tracer] => M_4^* [liver tracer]
   rate = L_4_3 * M_3_8_0
15. l_5_2_0: M_2^* [gut tracer] => M_5^* [serum tracer]
   rate = L_5_2 * M_2_0
16. l_5_4_0: M_4^* [liver tracer] => M_5^* [serum tracer]
   rate = L_5_4 * M_4_0
17. l_6_5_0: M_5^* [serum tracer] => M_6^* [extravascular tracer]
   rate = L_6_5 * M_5_0
18. l_5_6_0: M_6^* [extravascular tracer] => M_5^* [serum tracer]
   rate = L_5_6 * M_6_0
19. w_6_0: M_6^* [extravascular tracer] => (nothing)
   rate = W_6 * M_6_0
20. D_3_1: M_3,1 [delay] => M_3,2 [delay]
   rate = 8 / tau_3 * M_3_1
21. D_3_2: M_3,2 [delay] => M_3,3 [delay]
   rate = 8 / tau_3 * M_3_2
22. D_3_3: M_3,3 [delay] => M_3,4 [delay]
   rate = 8 / tau_3 * M_3_3
23. D_3_4: M_3,4 [delay] => M_3,5 [delay]
   rate = 8 / tau_3 * M_3_4
24. D_3_5: M_3,5 [delay] => M_3,6 [delay]
   rate = 8 / tau_3 * M_3_5
25. D_3_6: M_3,6 [delay] => M_3,7 [delay]
   rate = 8 / tau_3 * M_3_6
26. D_3_7: M_3,7 [delay] => M_3,8 [delay]
   rate = 8 / tau_3 * M_3_7
27. D_3_1_0: M_3,1^* [delay tracer] => M_3,2^* [delay tracer]
   rate = 8 / tau_3 * M_3_1_0
28. D_3_2_0: M_3,2^* [delay tracer] => M_3,3^* [delay tracer]
   rate = 8 / tau_3 * M_3_2_0
29. D_3_3_0: M_3,3^* [delay tracer] => M_3,4^* [delay tracer]
   rate = 8 / tau_3 * M_3_3_0
30. D_3_4_0: M_3,4^* [delay tracer] => M_3,5^* [delay tracer]
   rate = 8 / tau_3 * M_3_4_0
31. D_3_5_0: M_3,5^* [delay tracer] => M_3,6^* [delay tracer]
   rate = 8 / tau_3 * M_3_5_0
32. D_3_6_0: M_3,6^* [delay tracer] => M_3,7^* [delay tracer]
   rate = 8 / tau_3 * M_3_6_0
33. D_3_7_0: M_3,7^* [delay tracer] => M_3,8^* [delay tracer]
   rate = 8 / tau_3 * M_3_7_0

Rules and equations
- T_1 = M_1 / U_1
- T_2 = M_2 / U_1
- T_3 = tau_3
- T_4 = M_4 / U_1
- T_5 = M_5 / U_1
- T_6 = M_6 / U_1
- T = T_1 + T_2 + T_3 + T_4 + T_5 + T_6

Parameters
EXPERIMENT = 1; U_1 = 7.44 umol per day; L_2_1 = 37.2 per day; L_3_2 = 37.2 per day; W_2 = 12.7 per day; L_4_3 = 1 per day; L_5_2 = 0.631 per day; L_5_4 = 0.893 per day; L_6_5 = 4.96 per day; L_5_6 = 0.0544 per day; W_6 = 0.0261 per day; t_1 day
t_2 day; t_3 day; t_4 day; t_5 day; t_6 day; tau_3 = 0.0919 day

Initial assignments
- U_1 = {7.44 if EXPERIMENT = 1; 19.6 if EXPERIMENT = 2}
- L_2_1 = {37.2 if EXPERIMENT = 1; 64.4 if EXPERIMENT = 2}
- L_3_2 = {37.2 if EXPERIMENT = 1; 64.4 if EXPERIMENT = 2}
- W_2 = {12.7 if EXPERIMENT = 1; 21.7 if EXPERIMENT = 2}
- L_5_2 = {0.631 if EXPERIMENT = 1; 0.611 if EXPERIMENT = 2}
- L_5_4 = {0.893 if EXPERIMENT = 1; 0.713 if EXPERIMENT = 2}
- L_6_5 = {4.96 if EXPERIMENT = 1; 9.46 if EXPERIMENT = 2}
- L_5_6 = {0.0544 if EXPERIMENT = 1; 0.0351 if EXPERIMENT = 2}
- W_6 = {0.0261 if EXPERIMENT = 1; 0.0199 if EXPERIMENT = 2}
- t_1 = 1 / L_2_1
- t_2 = 1 / (L_3_2 + W_2 + L_5_2)
- t_3 = 1 / L_4_3
- t_4 = 1 / L_5_4
- t_5 = 1 / L_6_5
- t_6 = 1 / (L_5_6 + W_6)
- tau_3 = {0.0919 if EXPERIMENT = 1; 0.227 if EXPERIMENT = 2}